A KEGG ortholog group

## Functional classification
KEGG Orthology (KO) > Brite Hierarchies > Protein families: genetic information processing > Transcription factors
Transcription factors > Prokaryotic type > Helix-turn-helix > CRP/FNR family

The ortholog described above: CRP/FNR family transcriptional regulator, transcriptional activator FtrB
KEGG ortholog K13642
Symbol: ftrB

## Cross-references
COG: COG0664

## References
Crosson S et al. Conserved modular design of an oxygen sensory/signaling network with species-specific output. Proc Natl Acad Sci U S A 102:8018-23 (2005) PMID:15911751
